Rotavirus non-structural glycoprotein 4
KEGG ortholog K27146
Symbol: NSP4

Pathways:
- Virion - Rotavirus (map03271)

Functional classification:
- KEGG Orthology (KO) > Brite Hierarchies > Viral protein families > Viral proteins
- Viral proteins > dsRNA viruses > Rotavirus

References:
- Small C et al. Genome heterogeneity of SA11 rotavirus due to reassortment with "O" agent. Virology 359:415-24 (2007) doi:10.1016/j.virol.2006.09.024
- Crawford SE et al. COPII Vesicle Transport Is Required for Rotavirus NSP4 Interaction with the Autophagy Protein LC3 II and Trafficking to Viroplasms. J Virol 94:JVI.01341-19 (2019) doi:10.1128/JVI.01341-19
